Organism: Pseudomonas aeruginosa PAO1
Location: Cell inner membrane; Multi-pass membrane protein
General function: Involved in transporter activity
Specific function: Required for the activity of the bacterial periplasmic transport system of putrescine and spermidine

Metabolites
Adenosine triphosphate; ADP; Hydrogen ion; Phosphate; Putrescine; Spermidine; Water

Gene Ontology
Component: cell part; membrane
Function: transporter activity
Process: establishment of localization; transport

Protein: Spermidine/putrescine transport system permease protein potC (potC, PA3609)